Candidate Homo sapiens genes, from OCR of the figure and alias matching: APC, CD80, CD86, CD28, PDK1, BCL10, MALT1, GSK3B
Candidate Mus musculus genes, from OCR of the figure and alias matching: Apc, Cd80, Cd86, Cd28, Pdk1, Bcl10, Malt1, Gsk3b

Caption: Model of synergy between TCR/CD28 and TNFR signalosomes for activation of the PI3K-Akt pathway in T cells. T cells are activated firstly by recognition of antigen by the T cell receptor (TCR)/CD3 complex when it is displayed by the major histocompatibility complex (MHC) on antigen-presenting cells (APCs). The second co-stimulatory signal is delivered through CD28 by interaction with its ligands CD80 and/or CD86. These combined signals can activate phosphoinositide 3-kinase (PI3K), which leads to conversion of PIP2 into PIP3 at the plasma membrane. The pleckstrin homology (PH) domain containing proteins, Akt (protein kinase B) and phosphoinositide-dependent kinase 1 (PDK1), are recruited to the membrane PIP3, and then Akt is phosphorylated by PDK1 and by the mammalian target of rapamycin complex 2 (mTORC2). This promotes translocation of Akt from membrane to cytosol, thereby allowing regulation of downstream pathways through phosphorylation of target molecules, such as glycogen synthase kinase 3β (GSK3β), forkhead box O (Foxo), and IκB kinase (IKK). Akt phosphorylates and inactivates two negative regulators of mTORC1, tuberous sclerosis complex 2 (TSC2) and proline-rich Akt substrate of 40 kDa (PRAS40), which results in activation of mTORC1. Akt contributes to NF-κB activation through phosphorylation of IKK and interaction with protein kinase C θ (PKCθ) or caspase-recruitment domain (CARD)-membrane-associated guanylate kinase (MAGUK) protein 1 (CARMA1). After recognition of trimeric TNF ligand superfamily (TNFSF) molecules on APCs, TNF receptor superfamily (TNFRSF) molecules on T cells are trimerized and oligomerized and recruit trimeric TNFR-associated factors (TRAFs) to their cytoplasmic TRAF-binding motifs. The TNFSF-TNFRSF complex then translocates into detergent-insoluble membrane lipid microdomains (DIM). The TNFRSF-TRAF superclusters recruit and allow the efficient accumulation of PI3K and Akt in concentrated depots in close proximity to the TCR/CD28 signalosome, which results in a quantitative contribution of TNFR signalosomes to enhancing and sustaining PI3K and Akt activation triggered by the TCR/CD28 signalosome. The TNFR signalosomes also can promote activation of NF-κB irrespective of TCR/CD28 signaling. Red lines show activating signals, blue lines show inhibitory signals.
Paper: Regulation of PI-3-Kinase and Akt Signaling in T Lymphocytes and Other Cells by TNFR Family Molecules. Takanori So, et al. Front Immunol. 2013;4:139. PMC3675380, F2
Pathway figure: Synergy between TCR/CD28 and TNFR signalosomes for activation of the PI3K-Akt pathway in T cells
